2-(4-morpholinyl)-8-phenyl-4H-1-benzopyran-4-one (part 2 of 10)
Homo sapiens, Comparative Toxicogenomics Database, MeSH C085911

- 2-(4-morpholinyl)-8-phenyl-4H-1-benzopyran-4-one promotes the reaction [quinocetone results in decreased phosphorylation of AKT1 protein] (PMID 27098396)
- 2-(4-morpholinyl)-8-phenyl-4H-1-benzopyran-4-one promotes the reaction [rhodojaponin II inhibits the reaction [TNF protein results in increased phosphorylation of AKT1 protein]] (PMID 32613688)
- 2-(4-morpholinyl)-8-phenyl-4H-1-benzopyran-4-one promotes the reaction [Simvastatin results in decreased phosphorylation of AKT1 protein] (PMID 20464445)
- 2-(4-morpholinyl)-8-phenyl-4H-1-benzopyran-4-one promotes the reaction [ZH-2 compound results in decreased phosphorylation of AKT1 protein] (PMID 32877639)
- 2-(4-morpholinyl)-8-phenyl-4H-1-benzopyran-4-one results in decreased expression of and results in decreased phosphorylation of AKT1 protein (PMID 32687844)
- 2-(4-morpholinyl)-8-phenyl-4H-1-benzopyran-4-one results in decreased phosphorylation of and results in decreased activity of AKT1 protein (PMID 17583570)
- [4-(6-bromo-1,3-benzodioxol-5-yl)-3a,4,5,9b-3H-cyclopenta(c)quinoline co-treated with 2-(4-morpholinyl)-8-phenyl-4H-1-benzopyran-4-one] inhibits the reaction [2,2',4,4'-tetrabromodiphenyl ether results in increased phosphorylation of AKT1 protein] (PMID 25784559)
- arsenic disulfide promotes the reaction [2-(4-morpholinyl)-8-phenyl-4H-1-benzopyran-4-one results in decreased phosphorylation of AKT1 protein] (PMID 30542770)
- Arsenic Trioxide promotes the reaction [2-(4-morpholinyl)-8-phenyl-4H-1-benzopyran-4-one results in decreased phosphorylation of AKT1 protein] (PMID 21655183)
- Cisplatin promotes the reaction [2-(4-morpholinyl)-8-phenyl-4H-1-benzopyran-4-one results in decreased phosphorylation of AKT1 protein] (PMID 14755253)
- [Doxorubicin co-treated with 2-(4-morpholinyl)-8-phenyl-4H-1-benzopyran-4-one] results in decreased phosphorylation of AKT1 protein (PMID 23300809)
- [Formaldehyde co-treated with 2-(4-morpholinyl)-8-phenyl-4H-1-benzopyran-4-one] results in decreased phosphorylation of AKT1 protein (PMID 30600586)
- [IGF1 protein co-treated with 2-(4-morpholinyl)-8-phenyl-4H-1-benzopyran-4-one] results in decreased phosphorylation of AKT1 protein (PMID 37853848)
- kahweol promotes the reaction [2-(4-morpholinyl)-8-phenyl-4H-1-benzopyran-4-one results in decreased phosphorylation of AKT1 protein] (PMID 30205135)
- [PDK1 protein binds to AKT1 protein] inhibits the reaction [2-(4-morpholinyl)-8-phenyl-4H-1-benzopyran-4-one results in decreased phosphorylation of AKT1 protein] (PMID 20361045)
- [PDK1 protein binds to AKT1 protein] inhibits the reaction [2-(4-morpholinyl)-8-phenyl-4H-1-benzopyran-4-one results in decreased phosphorylation of RPS6 protein] (PMID 20361045)
- [PDK1 protein binds to AKT1 protein] results in decreased susceptibility to [Paclitaxel co-treated with 2-(4-morpholinyl)-8-phenyl-4H-1-benzopyran-4-one] (PMID 20361045)
- [PDK1 protein binds to AKT1 protein] which results in decreased susceptibility to 2-(4-morpholinyl)-8-phenyl-4H-1-benzopyran-4-one (PMID 20361045)
- polyphenon E promotes the reaction [2-(4-morpholinyl)-8-phenyl-4H-1-benzopyran-4-one results in decreased phosphorylation of AKT1 protein] (PMID 23285096)
- Simvastatin promotes the reaction [2-(4-morpholinyl)-8-phenyl-4H-1-benzopyran-4-one results in decreased phosphorylation of AKT1 protein] (PMID 20464445)
- [Sirolimus co-treated with 2-(4-morpholinyl)-8-phenyl-4H-1-benzopyran-4-one] results in decreased phosphorylation of AKT1 protein (PMID 18622747)
- [sodium arsenite co-treated with 2-(4-morpholinyl)-8-phenyl-4H-1-benzopyran-4-one] results in decreased phosphorylation of AKT1 protein (PMID 15028728)
- Tamoxifen promotes the reaction [2-(4-morpholinyl)-8-phenyl-4H-1-benzopyran-4-one results in decreased phosphorylation of AKT1 protein] (PMID 22046442)
- 2-(4-morpholinyl)-8-phenyl-4H-1-benzopyran-4-one inhibits the reaction [ANGPT1 protein inhibits the reaction [Doxorubicin results in increased expression of TP53 protein]] (PMID 15763944)
- 2-(4-morpholinyl)-8-phenyl-4H-1-benzopyran-4-one inhibits the reaction [ANGPT1 protein results in decreased susceptibility to Doxorubicin] (PMID 15763944)
- 2-(4-morpholinyl)-8-phenyl-4H-1-benzopyran-4-one inhibits the reaction [ANGPT2 protein results in decreased expression of BAX protein] (PMID 31838054)
- 2-(4-morpholinyl)-8-phenyl-4H-1-benzopyran-4-one inhibits the reaction [ANGPT2 protein results in increased expression of BCL2 protein] (PMID 31838054)
- 2-(4-morpholinyl)-8-phenyl-4H-1-benzopyran-4-one inhibits the reaction [ANGPT2 protein results in increased expression of MKI67 protein] (PMID 31838054)
- 2-(4-morpholinyl)-8-phenyl-4H-1-benzopyran-4-one inhibits the reaction [[Clioquinol co-treated with Copper] results in decreased expression of APP protein alternative form] (PMID 16648635)
- 2-(4-morpholinyl)-8-phenyl-4H-1-benzopyran-4-one inhibits the reaction [[oxyphylla A co-treated with APP protein] results in increased expression of and affects the localization of NFE2L2 protein] (PMID 35024177)
- 2-(4-morpholinyl)-8-phenyl-4H-1-benzopyran-4-one inhibits the reaction [[oxyphylla A co-treated with APP protein] results in increased expression of HMOX1 protein] (PMID 35024177)
- 2-(4-morpholinyl)-8-phenyl-4H-1-benzopyran-4-one inhibits the reaction [[oxyphylla A co-treated with APP protein] results in increased expression of NQO1 protein] (PMID 35024177)
- 2-(4-morpholinyl)-8-phenyl-4H-1-benzopyran-4-one inhibits the reaction [[oxyphylla A co-treated with APP protein] results in increased phosphorylation of GSK3B protein] (PMID 35024177)
- 2-(4-morpholinyl)-8-phenyl-4H-1-benzopyran-4-one inhibits the reaction [oxyphylla A inhibits the reaction [APP protein results in increased abundance of amyloid beta-protein (1-40)]] (PMID 35024177)
- 2-(4-morpholinyl)-8-phenyl-4H-1-benzopyran-4-one inhibits the reaction [EGF protein results in increased expression of AQP3 protein] (PMID 16848764, 18214481)
- 2-(4-morpholinyl)-8-phenyl-4H-1-benzopyran-4-one inhibits the reaction [Dihydrotestosterone results in decreased expression of AQP9 mRNA] (PMID 20378617)
- 2-(4-morpholinyl)-8-phenyl-4H-1-benzopyran-4-one inhibits the reaction [Capsaicin results in increased expression of AR protein] (PMID 19059400)
- 2-(4-morpholinyl)-8-phenyl-4H-1-benzopyran-4-one inhibits the reaction [EGF protein results in decreased expression of AR protein] (PMID 16472761)
- 2-(4-morpholinyl)-8-phenyl-4H-1-benzopyran-4-one inhibits the reaction [methoxyacetic acid promotes the reaction [Testosterone results in increased activity of AR protein]] (PMID 18486176)
- 2-(4-morpholinyl)-8-phenyl-4H-1-benzopyran-4-one inhibits the reaction [Oxygen deficiency results in increased expression of ARG2 protein] (PMID 24951775)
- 2-(4-morpholinyl)-8-phenyl-4H-1-benzopyran-4-one inhibits the reaction [Cadmium Chloride results in increased expression of ATF4] (PMID 24057571)
- Cycloheximide inhibits the reaction [2-(4-morpholinyl)-8-phenyl-4H-1-benzopyran-4-one inhibits the reaction [Cadmium Chloride results in increased expression of ATF4]] (PMID 24057571)
- SB 216763 inhibits the reaction [2-(4-morpholinyl)-8-phenyl-4H-1-benzopyran-4-one inhibits the reaction [Cadmium Chloride results in increased expression of ATF4]] (PMID 24057571)
- 2-(4-morpholinyl)-8-phenyl-4H-1-benzopyran-4-one inhibits the reaction [Genistein results in increased phosphorylation of ATM protein] (PMID 19038232)
- 2-(4-morpholinyl)-8-phenyl-4H-1-benzopyran-4-one inhibits the reaction [Temozolomide results in increased expression of AXIN2 mRNA] (PMID 31758290)
- 2-(4-morpholinyl)-8-phenyl-4H-1-benzopyran-4-one inhibits the reaction [Acrolein results in increased phosphorylation of BAD protein] (PMID 19596284)
- 2-(4-morpholinyl)-8-phenyl-4H-1-benzopyran-4-one inhibits the reaction [Simvastatin results in decreased phosphorylation of BAD protein] (PMID 12438947)
- 2-(4-morpholinyl)-8-phenyl-4H-1-benzopyran-4-one inhibits the reaction [ursodoxicoltaurine results in increased phosphorylation of and results in decreased activity of BAD protein] (PMID 17559149)
- 2-(4-morpholinyl)-8-phenyl-4H-1-benzopyran-4-one promotes the reaction [polyphenon E results in decreased phosphorylation of BAD protein] (PMID 23285096)
- polyphenon E promotes the reaction [2-(4-morpholinyl)-8-phenyl-4H-1-benzopyran-4-one results in decreased phosphorylation of BAD protein] (PMID 23285096)
- 2-(4-morpholinyl)-8-phenyl-4H-1-benzopyran-4-one affects the reaction [Emodin affects the expression of BAX protein] (PMID 27032576)
- 2-(4-morpholinyl)-8-phenyl-4H-1-benzopyran-4-one affects the reaction [Sijunzi decoction results in increased expression of BAX protein] (PMID 36343798)
- [2-(4-morpholinyl)-8-phenyl-4H-1-benzopyran-4-one co-treated with arsenic disulfide] results in increased expression of BAX protein (PMID 30542770)
- [2-(4-morpholinyl)-8-phenyl-4H-1-benzopyran-4-one co-treated with TNFSF10 protein] results in increased activity of BAX protein (PMID 20097879)
- 2-(4-morpholinyl)-8-phenyl-4H-1-benzopyran-4-one inhibits the reaction [delphinidin promotes the reaction [TGFB1 results in decreased expression of BAX protein]] (PMID 30365941)
- 2-(4-morpholinyl)-8-phenyl-4H-1-benzopyran-4-one inhibits the reaction [rebamipide results in decreased expression of BAX protein] (PMID 29054700)
- 2-(4-morpholinyl)-8-phenyl-4H-1-benzopyran-4-one inhibits the reaction [spiraeoside inhibits the reaction [Glucose results in increased expression of BAX protein]] (PMID 32602595)
- 2-(4-morpholinyl)-8-phenyl-4H-1-benzopyran-4-one inhibits the reaction [Ursodeoxycholic Acid inhibits the reaction [Nitroprusside affects the localization of BAX protein]] (PMID 22178905)
- 2-(4-morpholinyl)-8-phenyl-4H-1-benzopyran-4-one promotes the reaction [Doxorubicin results in increased expression of and results in increased activity of BAX protein] (PMID 20856197)
- 2-(4-morpholinyl)-8-phenyl-4H-1-benzopyran-4-one promotes the reaction [Stilbenes analog affects the localization of BAX protein] (PMID 18449500)
- 2-(4-morpholinyl)-8-phenyl-4H-1-benzopyran-4-one promotes the reaction [ZH-2 compound results in increased expression of BAX protein] (PMID 32877639)
- [Arsenic Trioxide co-treated with 2-(4-morpholinyl)-8-phenyl-4H-1-benzopyran-4-one] results in increased activity of BAX protein (PMID 15665116)
- BCL2 protein inhibits the reaction [2-(4-morpholinyl)-8-phenyl-4H-1-benzopyran-4-one promotes the reaction [Doxorubicin results in increased expression of and results in increased activity of BAX protein]] (PMID 20856197)
- TP53 protein promotes the reaction [2-(4-morpholinyl)-8-phenyl-4H-1-benzopyran-4-one promotes the reaction [Doxorubicin results in increased expression of and results in increased activity of BAX protein]] (PMID 20856197)
- [Doxorubicin co-treated with 2-(4-morpholinyl)-8-phenyl-4H-1-benzopyran-4-one] results in increased expression of BBC3 protein (PMID 20856197)
- TP53 protein promotes the reaction [[Doxorubicin co-treated with 2-(4-morpholinyl)-8-phenyl-4H-1-benzopyran-4-one] results in increased expression of BBC3 protein] (PMID 20856197)
- 2-(4-morpholinyl)-8-phenyl-4H-1-benzopyran-4-one affects the reaction [Emodin affects the expression of BCL2 protein] (PMID 27032576)
- 2-(4-morpholinyl)-8-phenyl-4H-1-benzopyran-4-one affects the reaction [Sijunzi decoction results in decreased expression of BCL2 protein] (PMID 36343798)
- [2-(4-morpholinyl)-8-phenyl-4H-1-benzopyran-4-one co-treated with arsenic disulfide] results in decreased expression of BCL2 protein (PMID 30542770)
- [2-(4-morpholinyl)-8-phenyl-4H-1-benzopyran-4-one co-treated with Tamoxifen] results in decreased expression of BCL2 mRNA (PMID 22046442)
- [2-(4-morpholinyl)-8-phenyl-4H-1-benzopyran-4-one co-treated with Tamoxifen] results in decreased expression of BCL2 protein (PMID 22046442)
- 2-(4-morpholinyl)-8-phenyl-4H-1-benzopyran-4-one inhibits the reaction [amentoflavone inhibits the reaction [1-Methyl-4-phenylpyridinium results in decreased expression of BCL2 protein]] (PMID 28185818)
- 2-(4-morpholinyl)-8-phenyl-4H-1-benzopyran-4-one inhibits the reaction [delphinidin inhibits the reaction [TGFB1 results in decreased expression of BCL2 protein]] (PMID 30365941)
- 2-(4-morpholinyl)-8-phenyl-4H-1-benzopyran-4-one inhibits the reaction [rebamipide results in increased expression of BCL2 protein] (PMID 29054700)
- 2-(4-morpholinyl)-8-phenyl-4H-1-benzopyran-4-one inhibits the reaction [Selenium inhibits the reaction [nickel sulfate results in decreased expression of BCL2 protein]] (PMID 34612572)
- 2-(4-morpholinyl)-8-phenyl-4H-1-benzopyran-4-one inhibits the reaction [spiraeoside inhibits the reaction [Glucose results in decreased expression of BCL2 protein]] (PMID 32602595)
- 2-(4-morpholinyl)-8-phenyl-4H-1-benzopyran-4-one promotes the reaction [N-(1,3-dimethylbutyl)-N'-phenyl-1,4-phenylenediamine results in decreased expression of BCL2 protein] (PMID 39983890)
- 2-(4-morpholinyl)-8-phenyl-4H-1-benzopyran-4-one promotes the reaction [ZH-2 compound results in decreased expression of BCL2 protein] (PMID 32877639)
- BCL2 protein inhibits the reaction [2-(4-morpholinyl)-8-phenyl-4H-1-benzopyran-4-one promotes the reaction [Doxorubicin results in increased cleavage of and results in increased activity of and results in increased localization of BID protein]] (PMID 20856197)
- BCL2 protein inhibits the reaction [2-(4-morpholinyl)-8-phenyl-4H-1-benzopyran-4-one promotes the reaction [Doxorubicin results in increased cleavage of CASP3 protein]] (PMID 20856197)
- BCL2 protein inhibits the reaction [2-(4-morpholinyl)-8-phenyl-4H-1-benzopyran-4-one promotes the reaction [Doxorubicin results in increased cleavage of CASP8 protein]] (PMID 20856197)
- BCL2 protein inhibits the reaction [2-(4-morpholinyl)-8-phenyl-4H-1-benzopyran-4-one promotes the reaction [Doxorubicin results in increased cleavage of CASP9 protein]] (PMID 20856197)
- BCL2 protein results in decreased susceptibility to [Doxorubicin co-treated with 2-(4-morpholinyl)-8-phenyl-4H-1-benzopyran-4-one] (PMID 20856197)
- [2-(4-morpholinyl)-8-phenyl-4H-1-benzopyran-4-one co-treated with Tamoxifen] results in decreased expression of BCL2L1 mRNA (PMID 22046442)
- [2-(4-morpholinyl)-8-phenyl-4H-1-benzopyran-4-one co-treated with Tamoxifen] results in decreased expression of BCL2L1 protein (PMID 22046442)
- 2-(4-morpholinyl)-8-phenyl-4H-1-benzopyran-4-one inhibits the reaction [Lipopolysaccharides results in increased expression of BCL2L1 protein] (PMID 18789402)
- 2-(4-morpholinyl)-8-phenyl-4H-1-benzopyran-4-one inhibits the reaction [rebamipide results in increased expression of BCL2L1 protein] (PMID 29054700)
- LGALS3 inhibits the reaction [2-(4-morpholinyl)-8-phenyl-4H-1-benzopyran-4-one results in increased degradation of BCL2L1 protein] (PMID 21821001)
- [2-(4-morpholinyl)-8-phenyl-4H-1-benzopyran-4-one co-treated with Doxorubicin] results in decreased phosphorylation of BCL2L11 protein (PMID 20856197)
- 2-(4-morpholinyl)-8-phenyl-4H-1-benzopyran-4-one inhibits the reaction [rebamipide results in decreased expression of BCL2L11 protein] (PMID 29054700)
- Resveratrol promotes the reaction [2-(4-morpholinyl)-8-phenyl-4H-1-benzopyran-4-one results in increased expression of BCL2L11 protein alternative form] (PMID 21179458)
- 2-(4-morpholinyl)-8-phenyl-4H-1-benzopyran-4-one inhibits the reaction [IL1A protein results in increased expression of BDKRB1 protein] (PMID 29775649)
- 2-(4-morpholinyl)-8-phenyl-4H-1-benzopyran-4-one inhibits the reaction [Lipopolysaccharides results in increased expression of BDKRB1 protein] (PMID 29775649)
- 2-(4-morpholinyl)-8-phenyl-4H-1-benzopyran-4-one inhibits the reaction [BDNF protein results in increased chemical synthesis of Nitric Oxide] (PMID 17172126)
- 2-(4-morpholinyl)-8-phenyl-4H-1-benzopyran-4-one inhibits the reaction [BDNF protein results in increased phosphorylation of CREB1 protein] (PMID 19962417)
- 2-(4-morpholinyl)-8-phenyl-4H-1-benzopyran-4-one inhibits the reaction [[Gallic Acid co-treated with gallocatechol co-treated with epigallocatechin gallate co-treated with epicatechin gallate] inhibits the reaction [Hydrogen Peroxide results in decreased expression of BDNF protein]] (PMID 29061316)
- 2-(4-morpholinyl)-8-phenyl-4H-1-benzopyran-4-one affects the reaction [Sijunzi decoction results in increased expression of BECN1 protein] (PMID 36343798)
- 2-(4-morpholinyl)-8-phenyl-4H-1-benzopyran-4-one promotes the reaction [Benzo(a)pyrene results in increased expression of BECN1 protein] (PMID 30726812)
- 2-(4-morpholinyl)-8-phenyl-4H-1-benzopyran-4-one promotes the reaction [Doxorubicin results in increased cleavage of and results in increased activity of and results in increased localization of BID protein] (PMID 20856197)
- 2-(4-morpholinyl)-8-phenyl-4H-1-benzopyran-4-one promotes the reaction [Emodin results in increased degradation of BID protein] (PMID 27032576)
- 2-(4-morpholinyl)-8-phenyl-4H-1-benzopyran-4-one inhibits the reaction [Acrolein results in increased expression of BIRC2 protein] (PMID 19596284)
- 2-(4-morpholinyl)-8-phenyl-4H-1-benzopyran-4-one inhibits the reaction [Acrolein results in increased expression of BIRC3 protein] (PMID 19596284)
- 2-(4-morpholinyl)-8-phenyl-4H-1-benzopyran-4-one inhibits the reaction [Thapsigargin results in increased expression of BIRC3 mRNA] (PMID 15339911)
- 2-(4-morpholinyl)-8-phenyl-4H-1-benzopyran-4-one inhibits the reaction [Thapsigargin results in increased expression of BIRC3 protein] (PMID 15339911)
- [2-(4-morpholinyl)-8-phenyl-4H-1-benzopyran-4-one co-treated with Tamoxifen] results in decreased expression of BIRC5 mRNA (PMID 22046442)
- [2-(4-morpholinyl)-8-phenyl-4H-1-benzopyran-4-one co-treated with Tamoxifen] results in decreased expression of BIRC5 protein (PMID 22046442)
- 2-(4-morpholinyl)-8-phenyl-4H-1-benzopyran-4-one inhibits the reaction [CALCA protein results in increased expression of BIRC5 protein] (PMID 16222118)
- 2-(4-morpholinyl)-8-phenyl-4H-1-benzopyran-4-one promotes the reaction [Arsenic Trioxide results in decreased expression of BIRC5 protein] (PMID 21594580)
- 2-(4-morpholinyl)-8-phenyl-4H-1-benzopyran-4-one promotes the reaction [Simvastatin results in decreased expression of BIRC5 protein] (PMID 20464445)
- Simvastatin promotes the reaction [2-(4-morpholinyl)-8-phenyl-4H-1-benzopyran-4-one results in decreased expression of BIRC5 protein] (PMID 20464445)
- 2-(4-morpholinyl)-8-phenyl-4H-1-benzopyran-4-one inhibits the reaction [cobaltous chloride results in increased expression of CA9 protein] (PMID 19808899)
- 2-(4-morpholinyl)-8-phenyl-4H-1-benzopyran-4-one inhibits the reaction [Oxygen deficiency results in increased expression of CA9 protein] (PMID 19808899)
- PTEN protein promotes the reaction [2-(4-morpholinyl)-8-phenyl-4H-1-benzopyran-4-one inhibits the reaction [cobaltous chloride results in increased expression of CA9 protein]] (PMID 19808899)
- PTEN protein promotes the reaction [2-(4-morpholinyl)-8-phenyl-4H-1-benzopyran-4-one inhibits the reaction [Oxygen deficiency results in increased expression of CA9 protein]] (PMID 19808899)
- 2-(4-morpholinyl)-8-phenyl-4H-1-benzopyran-4-one inhibits the reaction [CALCA protein results in decreased susceptibility to Etoposide] (PMID 16222118)
- 2-(4-morpholinyl)-8-phenyl-4H-1-benzopyran-4-one inhibits the reaction [Calcitriol promotes the reaction [Resveratrol results in increased expression of CAMP mRNA]] (PMID 24039193)
- 2-(4-morpholinyl)-8-phenyl-4H-1-benzopyran-4-one inhibits the reaction [Calcitriol results in increased expression of CAMP mRNA] (PMID 24039193)
- 2-(4-morpholinyl)-8-phenyl-4H-1-benzopyran-4-one inhibits the reaction [Resveratrol promotes the reaction [Calcitriol results in increased expression of CAMP mRNA]] (PMID 24039193)
- [2-(4-morpholinyl)-8-phenyl-4H-1-benzopyran-4-one co-treated with Benzo(a)pyrene] results in increased cleavage of CASP1 protein (PMID 30726812)
- 2-(4-morpholinyl)-8-phenyl-4H-1-benzopyran-4-one affects the reaction [Indomethacin results in increased activity of CASP3 protein] (PMID 17341418)
- 2-(4-morpholinyl)-8-phenyl-4H-1-benzopyran-4-one affects the reaction [Sijunzi decoction results in decreased expression of and results in increased cleavage of CASP3 protein] (PMID 36343798)
- [2-(4-morpholinyl)-8-phenyl-4H-1-benzopyran-4-one co-treated with fludarabine] results in increased cleavage of CASP3 protein (PMID 15850772)
- [2-(4-morpholinyl)-8-phenyl-4H-1-benzopyran-4-one co-treated with Gemcitabine] affects the activity of CASP3 protein (PMID 29782821)
- 2-(4-morpholinyl)-8-phenyl-4H-1-benzopyran-4-one inhibits the reaction [amentoflavone inhibits the reaction [1-Methyl-4-phenylpyridinium results in increased expression of CASP3 protein modified form]] (PMID 28185818)
- 2-(4-morpholinyl)-8-phenyl-4H-1-benzopyran-4-one inhibits the reaction [delphinidin inhibits the reaction [TGFB1 results in increased expression of CASP3 protein]] (PMID 30365941)
- 2-(4-morpholinyl)-8-phenyl-4H-1-benzopyran-4-one inhibits the reaction [euscaphic acid inhibits the reaction [Oxygen deficiency results in increased cleavage of CASP3 protein]] (PMID 32298737)
- 2-(4-morpholinyl)-8-phenyl-4H-1-benzopyran-4-one inhibits the reaction [fenvalerate inhibits the reaction [[Cadmium Chloride results in increased abundance of Cadmium] which results in increased cleavage of CASP3 protein]] (PMID 28949029)
- 2-(4-morpholinyl)-8-phenyl-4H-1-benzopyran-4-one inhibits the reaction [Oxygen deficiency results in increased cleavage of CASP3 protein] (PMID 32298737)
- 2-(4-morpholinyl)-8-phenyl-4H-1-benzopyran-4-one inhibits the reaction [rutecarpine inhibits the reaction [tert-Butylhydroperoxide results in increased activity of CASP3 protein]] (PMID 28025122)
- 2-(4-morpholinyl)-8-phenyl-4H-1-benzopyran-4-one inhibits the reaction [salvin inhibits the reaction [Paraquat results in increased activity of CASP3 protein]] (PMID 26686574)
- 2-(4-morpholinyl)-8-phenyl-4H-1-benzopyran-4-one inhibits the reaction [Selenium inhibits the reaction [nickel sulfate results in decreased expression of CASP3 protein]] (PMID 34612572)
- 2-(4-morpholinyl)-8-phenyl-4H-1-benzopyran-4-one inhibits the reaction [Selenium inhibits the reaction [nickel sulfate results in increased expression of CASP3 protein modified form]] (PMID 34612572)
- 2-(4-morpholinyl)-8-phenyl-4H-1-benzopyran-4-one inhibits the reaction [tormentic acid inhibits the reaction [Oxygen deficiency results in increased cleavage of CASP3 protein]] (PMID 32298737)
- 2-(4-morpholinyl)-8-phenyl-4H-1-benzopyran-4-one inhibits the reaction [voacangine inhibits the reaction [Oxygen deficiency results in increased activity of CASP3 protein]] (PMID 38666302)
- 2-(4-morpholinyl)-8-phenyl-4H-1-benzopyran-4-one promotes the reaction [Carboplatin results in increased cleavage of and results in increased activity of CASP3 protein] (PMID 16275998)
- 2-(4-morpholinyl)-8-phenyl-4H-1-benzopyran-4-one promotes the reaction [Doxorubicin results in increased activity of and results in increased localization of CASP3 protein] (PMID 20856197)
- 2-(4-morpholinyl)-8-phenyl-4H-1-benzopyran-4-one promotes the reaction [Doxorubicin results in increased cleavage of CASP3 protein] (PMID 20856197)
- 2-(4-morpholinyl)-8-phenyl-4H-1-benzopyran-4-one promotes the reaction [Emodin results in increased cleavage of CASP3 protein] (PMID 27032576)
- 2-(4-morpholinyl)-8-phenyl-4H-1-benzopyran-4-one promotes the reaction [morusin results in increased cleavage of CASP3 protein] (PMID 33035517)
- 2-(4-morpholinyl)-8-phenyl-4H-1-benzopyran-4-one promotes the reaction [Oxygen deficiency results in increased activity of CASP3 protein] (PMID 38666302)
- 2-(4-morpholinyl)-8-phenyl-4H-1-benzopyran-4-one promotes the reaction [picrasidine I results in increased cleavage of CASP3 protein] (PMID 39194337)
- 2-(4-morpholinyl)-8-phenyl-4H-1-benzopyran-4-one promotes the reaction [Resveratrol results in increased activity of CASP3 protein] (PMID 19827268)
- 2-(4-morpholinyl)-8-phenyl-4H-1-benzopyran-4-one promotes the reaction [ZH-2 compound results in increased cleavage of CASP3 protein] (PMID 32877639)
- 2-(4-morpholinyl)-8-phenyl-4H-1-benzopyran-4-one results in increased cleavage of and results in increased activity of CASP3 protein (PMID 16275998)
- arsenic disulfide promotes the reaction [2-(4-morpholinyl)-8-phenyl-4H-1-benzopyran-4-one results in increased cleavage of CASP3 protein] (PMID 30542770)
- Boc-D-FMK inhibits the reaction [[fludarabine co-treated with 2-(4-morpholinyl)-8-phenyl-4H-1-benzopyran-4-one] results in increased cleavage of CASP3 protein] (PMID 15850772)
- MAP2K1 protein inhibits the reaction [[2-(4-morpholinyl)-8-phenyl-4H-1-benzopyran-4-one co-treated with fludarabine] results in increased cleavage of CASP3 protein] (PMID 15850772)
- pyrazolanthrone inhibits the reaction [[fludarabine co-treated with 2-(4-morpholinyl)-8-phenyl-4H-1-benzopyran-4-one] results in increased cleavage of CASP3 protein] (PMID 15850772)
- [TNFSF10 protein co-treated with 2-(4-morpholinyl)-8-phenyl-4H-1-benzopyran-4-one] results in increased cleavage of CASP3 protein (PMID 19261616)
- TP53 protein promotes the reaction [2-(4-morpholinyl)-8-phenyl-4H-1-benzopyran-4-one promotes the reaction [Doxorubicin results in increased cleavage of CASP3 protein]] (PMID 20856197)
- [U 0126 co-treated with 2-(4-morpholinyl)-8-phenyl-4H-1-benzopyran-4-one] inhibits the reaction [fenvalerate inhibits the reaction [[Cadmium Chloride results in increased abundance of Cadmium] which results in increased cleavage of CASP3 protein]] (PMID 28949029)
- 2-(4-morpholinyl)-8-phenyl-4H-1-benzopyran-4-one affects the reaction [Indomethacin results in increased activity of CASP6 protein] (PMID 17341418)
- [2-(4-morpholinyl)-8-phenyl-4H-1-benzopyran-4-one co-treated with fludarabine] results in increased cleavage of CASP8 protein (PMID 15850772)
- 2-(4-morpholinyl)-8-phenyl-4H-1-benzopyran-4-one promotes the reaction [Doxorubicin results in increased cleavage of CASP8 protein] (PMID 20856197)
- 2-(4-morpholinyl)-8-phenyl-4H-1-benzopyran-4-one promotes the reaction [Emodin results in increased activity of CASP8 protein] (PMID 27032576)
- 2-(4-morpholinyl)-8-phenyl-4H-1-benzopyran-4-one promotes the reaction [picrasidine I results in increased cleavage of CASP8 protein] (PMID 39194337)
- 3-(3-chloro-4-hydroxyphenylamino)-4-(4-nitrophenyl)-1H-pyrrole-2,5-dione inhibits the reaction [2-(4-morpholinyl)-8-phenyl-4H-1-benzopyran-4-one results in increased activity of CASP8 protein] (PMID 15942663)
- TP53 protein promotes the reaction [2-(4-morpholinyl)-8-phenyl-4H-1-benzopyran-4-one promotes the reaction [Doxorubicin results in increased cleavage of CASP8 protein]] (PMID 20856197)
- 2-(4-morpholinyl)-8-phenyl-4H-1-benzopyran-4-one affects the reaction [Indomethacin results in increased activity of CASP9 protein] (PMID 17341418)
- [2-(4-morpholinyl)-8-phenyl-4H-1-benzopyran-4-one co-treated with fludarabine] results in increased cleavage of CASP9 protein (PMID 15850772)
- 2-(4-morpholinyl)-8-phenyl-4H-1-benzopyran-4-one inhibits the reaction [euscaphic acid inhibits the reaction [Oxygen deficiency results in increased cleavage of CASP9 protein]] (PMID 32298737)
- 2-(4-morpholinyl)-8-phenyl-4H-1-benzopyran-4-one inhibits the reaction [salvin inhibits the reaction [Pyruvaldehyde results in increased expression of CASP9 protein]] (PMID 26577515)
